Drug: Ribavirin (JP18/USP/INN)
KEGG drug D00423
Also called: Copegus (TN); Rebetol (TN); Ribasphere (TN); Virazole (TN)

Properties
* Formula: C8H12N4O5
* Exact mass: 244.0808
* Mol weight: 244.20

Efficacy
* Antiviral

Diseases
* Chronic hepatitis C
* RSV infection

Targets
* HCV NS5B polymerase

Pathways of the targets
* Viral genome structure (ko03230)
* Viral replication (ko03240)
* Hepatitis C (ko05160)

Class
* Antiviral
* DG01440  Arabinofuranosyl type antiviral
* DG03198  Anti-HCV agent
* DG02000  HCV NS5B polymerase inhibitor

Classification
* Anatomical Therapeutic Chemical (ATC) classification > J ANTIINFECTIVES FOR SYSTEMIC USE > J05 ANTIVIRALS FOR SYSTEMIC USE > J05A DIRECT ACTING ANTIVIRALS > J05AP Antivirals for treatment of HCV infections > J05AP01 Ribavirin
* USP drug classification > Antivirals > Anti-hepatitis C (HCV) Agents > Ribavirin
* Therapeutic category of drugs in Japan > 6  Agents against pathologic organisms and parasites > 62  Chemotherapeutics > 625  Antivirals > 6250  Antivirals
* Drug groups > Antiviral > DG01440  Arabinofuranosyl type antiviral
* Drug groups > Antiviral > DG03198  Anti-HCV agent > DG02000  HCV NS5B polymerase inhibitor
* Drug classes > Antiviral > DG03198  Anti-HCV agent
* Antimicrobials > Antivirals > Genome replication inhibitor > HCV NS5A/NS5B inhibitor
* Antimicrobials abbreviations > Antivirals > Genome replication inhibitor > HCV NS5A/NS5B inhibitor
* Drugs listed in the Japanese Pharmacopoeia > Chemicals
* New drug approvals in Europe [br08329.html] > European public assessment reports (EPAR) authorised medicine
* New drug approvals in Japan [br08318.html] > Drugs with new active ingredients
* New drug approvals in the USA, Europe and Japan [br08328.html] > Approval dates by FDA, EMA and PMDA

Comment
* In combination with peginterferon alfa-2a
* Therapeutic category: 6250
* ATC code: J05AP01
* Product: D00423<JP/US>

Cross-references
* CAS: 36791-04-5
* PubChem: 7847489
* ChEBI: 63580
* PDB-CCD: RBV[PDBj]
* LigandBox: D00423
* NIKKAJI: J17.798I
